Automatic matches of the figure's words to Homo sapiens gene names (unchecked): 107966124, EGFR, MTOR

Caption: In the DP-treated cells, DP preferentially recognized and activated EGFR receptors on the cell surface. Phosphorylated EGFR stimulated downstream ERK and PI3K signaling pathway activation, which triggered their downstream protein activation. Finally, the cell proliferation was accelerated.
Paper: Dracohodin Perochlorate Stimulates Fibroblast Proliferation via EGFR Activation and Downstream ERK/CREB and PI3K/Akt/mTOR Pathways In Vitro. Lin Liu, et al. Evid Based Complement Alternat Med. 2019;2019:6027186. PMC6732626, Figure 7
Pathway figure: In the DP-treated cells, DP preferentially recognized and activated EGFR receptors on the cell surface
